MSS4 (SGD:S000002616)
GO-CAM causal activity model. Organism: Saccharomyces cerevisiae S288C.

Annotated activities:
- MSS4 has 1-phosphatidylinositol-4-phosphate 5-kinase activity [PMID 9624177]
- MSS4 acts in ascospore-type prospore assembly [PMID 19502581]
- MSS4 acts in phosphatidylinositol phosphate biosynthetic process [PMID 9624177]
- MSS4 has phosphatidylinositol-3-phosphate binding [PMID 22562153]
- MSS4 has phosphatidylinositol-4-phosphate binding [PMID 22562153]
Other statements:
- MSS4 (located in nucleus) [PMID 9624177]
- MSS4 (located in plasma membrane) [PMID 22562153]